Curated chemical-gene interactions, Comparative Toxicogenomics Database (part 1 of 3)
Organism: Mus musculus

The compound results in increased expression of mRNA:
- Bmp4, Ccn2, Col18a1, Dll4, Egfl7, Elk3, Eng, Epas1, Erap1, Flt1, Hif1a, Id1, Mapk14, Rhob, Robo4, Rtn4, S1pr1, Tek, Thbs1, Tie1, Tnfrsf12a, Vegfc, Vegfd, Wasf2 (PMID 17467022)
- Camkk2, Mcf2l, Mgat1, Nog, S100b, Strn, Sycp1 (PMID 15295902)
- Il12b, Il18, Il1b, Tnf (PMID 28539244)
- Egr1, Egr2 (PMID 28801915)
- Il6, Slc39a14 (PMID 17065364)
- Lrp8, Reln (PMID 22407947)
- Slc11a1, Slc11a2 (PMID 22465424)
- Dnm1l (PMID 34738708)
- Nos2 (PMID 16168523)

The compound results in decreased expression of protein:
- Drd1, Drd2, Eno2, Gfap, Gpx1, Gsr, Nqo1, Slc6a3, Sod2, Th (PMID 24969583)
- Bcl2, Cat, Esr1, Slc1a2, Slc1a3, Tgfa (PMID 29183790)
- Eomes, Fos, Pvalb (PMID 25698507)
- Opa1, Sirt1 (PMID 34738708)
- Chrna7 (PMID 25874029)
- Mfn2 (PMID 28539244)

The compound results in decreased expression of mRNA:
- Acsl3, Cntn4, Nefh, Nefl (PMID 15295902)
- Atp6v1e2, Fgf2, Pias1, Stat3 (PMID 28801915)
- Bdnf, Eomes, Pvalb (PMID 25698507)
- Slc1a2, Slc1a3, Th (PMID 29183790)
- Klf5, Tbx1 (PMID 17467022)
- Dpysl3 (PMID 22407947)
- Mfn2 (PMID 28539244)
- Sirt1 (PMID 34738708)

The compound results in increased expression of protein:
- Il6, Nos2, Tnf (PMID 15601679)
- Dnm1l, Fis1 (PMID 34738708)
- Gfap, Hmox1 (PMID 25288107)
- Aif1 (PMID 28595911)
- Bax (PMID 29183790)
- Casp3 (PMID 26064043)
- Hif1a (PMID 19263519)
- Nfe2l2 (PMID 21963524)
- S100b (PMID 15295902)
- Saa1 (PMID 17065364)

The compound results in increased cleavage of protein:
- Casp12 (PMID 26064043)
- Casp3 (PMID 18178165)

The compound results in increased activity of protein:
- Casp3, Casp9 (PMID 17483122)

The compound affects the expression of protein:
- Keap1, Nqo1 (PMID 25288107)

The compound results in decreased expression of protein modified form:
- Ntrk2 (PMID 25698507)
- Trp73 (PMID 27107493)

The compound affects the localization of protein:
- Cycs (PMID 19442826)

The compound results in increased acetylation of protein:
- Ppargc1a (PMID 34738708)

The compound results in decreased activity of protein:
- Sod1 (PMID 25874029)

The compound results in decreased susceptibility to protein mutant form:
- Tln1 (PMID 20971947)

The compound results in increased expression of mRNA alternative form:
- Vegfa (PMID 17467022)

The compound results in increased secretion of protein:
- Vegfa (PMID 19263519)

Interactions in context:
- [the compound results in increased abundance of Manganese] which results in decreased activity of ACHE protein (PMID 32445656)
- [the compound results in increased abundance of Manganese] which results in increased activity of ACHE protein (PMID 30738988)
- [the compound results in increased abundance of Manganese] which results in increased expression of ACHE mRNA alternative form (PMID 30738988)
- benzyloxycarbonylvalyl-alanyl-aspartyl fluoromethyl ketone inhibits the reaction [[the compound results in increased abundance of Manganese] which results in decreased phosphorylation of AKT1 protein] (PMID 31676349)
- [the compound results in increased abundance of Manganese] which results in decreased phosphorylation of AKT1 protein (PMID 31676349)
- [sodium arsenite co-treated with Cadmium Chloride co-treated with lead nitrate co-treated with Mercuric Chloride co-treated with chromium trioxide co-treated with chromium trioxide co-treated with the compound co-treated with ferric chloride] results in decreased expression of ALB protein (PMID 39414706)
- [sodium arsenite co-treated with Cadmium Chloride co-treated with lead nitrate co-treated with Mercuric Chloride co-treated with chromium trioxide co-treated with chromium trioxide co-treated with the compound co-treated with ferric chloride] results in increased expression of ALPL protein (PMID 39414706)
- [the compound results in increased abundance of Manganese] which results in decreased expression of ANP32A mRNA (PMID 35690225)
- [the compound results in increased abundance of Manganese] which results in increased expression of ARG1 mRNA (PMID 34018660)
- ARNT gene mutant form inhibits the reaction [the compound results in increased secretion of VEGFA protein] (PMID 19263519)
- [the compound results in increased abundance of Manganese] which results in increased expression of ATP1A2 protein (PMID 37598760)
- [the compound results in increased abundance of Manganese] which affects the expression of ATP1A3 protein (PMID 37598760)
- [the compound results in increased abundance of Manganese] which results in decreased expression of ATP6V1H mRNA (PMID 31690173)
- U 0126 inhibits the reaction [[the compound results in increased abundance of Manganese] which results in decreased expression of ATP6V1H mRNA] (PMID 31690173)
- benzyloxycarbonylvalyl-alanyl-aspartyl fluoromethyl ketone inhibits the reaction [[the compound results in increased abundance of Manganese] which results in increased expression of BAX protein] (PMID 31676349)
- Estradiol inhibits the reaction [the compound results in increased expression of BAX protein] (PMID 29183790)
- [the compound results in increased abundance of Manganese] which results in increased expression of BAX protein (PMID 31676349, 35690225)
- [Plant Extracts co-treated with the compound] affects the expression of BAX protein (PMID 26064043)
- Tamoxifen inhibits the reaction [the compound results in increased expression of BAX protein] (PMID 29183790)
- Estradiol inhibits the reaction [the compound results in decreased expression of BCL2 protein] (PMID 29183790)
- [the compound results in increased abundance of Manganese] which results in decreased expression of BCL2 protein (PMID 31676349)
- [Plant Extracts co-treated with the compound] affects the expression of BCL2 protein (PMID 26064043)
- Tamoxifen inhibits the reaction [the compound results in decreased expression of BCL2 protein] (PMID 29183790)
- Acetylcysteine inhibits the reaction [the compound results in increased expression of BNIP3 protein] (PMID 19442826)
- BNIP3 protein affects the reaction [the compound affects the localization of CYCS protein] (PMID 19442826)
- BNIP3 protein affects the susceptibility to the compound (PMID 19442826)
- Cycloheximide inhibits the reaction [the compound results in increased expression of BNIP3 protein] (PMID 19442826)
- Dactinomycin inhibits the reaction [the compound results in increased expression of BNIP3 protein] (PMID 19442826)
- Glutathione inhibits the reaction [the compound results in increased expression of BNIP3 protein] (PMID 19442826)
- the compound results in increased expression of and affects the localization of BNIP3 protein (PMID 19442826)
- [N-(3-(aminomethyl)benzyl)acetamidine results in decreased activity of NOS2 protein] inhibits the reaction [the compound results in increased expression of BNIP3 protein] (PMID 19442826)
- Plant Extracts inhibits the reaction [the compound results in increased cleavage of CASP12 protein] (PMID 26064043)
- [the compound results in increased abundance of Manganese] which results in increased cleavage of CASP3 protein (PMID 31676349)
- Plant Extracts inhibits the reaction [the compound results in increased cleavage of CASP3 protein] (PMID 26064043)
- PRNP protein inhibits the reaction [the compound results in increased activity of CASP3 protein] (PMID 17483122)
- [sodium arsenite co-treated with Cadmium Chloride co-treated with lead nitrate co-treated with Mercuric Chloride co-treated with chromium trioxide co-treated with chromium trioxide co-treated with the compound co-treated with ferric chloride] results in increased expression of CASP3 protein (PMID 39414706)
- [sodium arsenite co-treated with Cadmium Chloride co-treated with lead nitrate co-treated with Mercuric Chloride co-treated with chromium trioxide co-treated with chromium trioxide co-treated with the compound co-treated with ferric chloride] results in increased expression of CASP6 protein (PMID 39414706)
- [sodium arsenite co-treated with Cadmium Chloride co-treated with lead nitrate co-treated with Mercuric Chloride co-treated with chromium trioxide co-treated with chromium trioxide co-treated with the compound co-treated with ferric chloride] results in increased expression of CASP8 protein (PMID 39414706)
- PRNP protein inhibits the reaction [the compound results in increased activity of CASP9 protein] (PMID 17483122)
- Estradiol inhibits the reaction [the compound results in decreased expression of CAT protein] (PMID 29183790)
- [the compound results in increased abundance of Manganese] which results in decreased activity of CAT protein (PMID 32445656)
- [Plant Extracts co-treated with the compound] results in increased expression of CAT protein (PMID 26064043)
- Tamoxifen inhibits the reaction [the compound results in decreased expression of CAT protein] (PMID 29183790)
- the compound inhibits the reaction [Glucose results in increased secretion of CCL2 protein] (PMID 23329836)
- [the compound results in increased abundance of Manganese] which results in decreased expression of CCNB1 mRNA (PMID 34822792)
- [the compound results in increased abundance of Manganese] which results in decreased expression of CCNB1 protein (PMID 34822792)
- [the compound results in increased abundance of Manganese] which results in decreased expression of CCNB2 mRNA (PMID 34822792)
- [the compound results in increased abundance of Manganese] which results in decreased expression of CCNB2 protein (PMID 34822792)
- YTHDC2 protein inhibits the reaction [[the compound results in increased abundance of Manganese] which results in decreased expression of CCNB2 mRNA] (PMID 34822792)
- YTHDC2 protein inhibits the reaction [[the compound results in increased abundance of Manganese] which results in decreased expression of CCNB2 protein] (PMID 34822792)
- [the compound results in increased abundance of Manganese] which results in decreased activity of CHAT protein (PMID 30738988)
- [the compound results in increased abundance of Manganese] which results in increased expression of CHMP4B protein (PMID 35690225)
- [the compound results in increased abundance of Manganese] which results in decreased expression of CLDND1 mRNA (PMID 35690225)
- benzyloxycarbonylvalyl-alanyl-aspartyl fluoromethyl ketone inhibits the reaction [[the compound results in increased abundance of Manganese] which results in decreased phosphorylation of CREB1 protein] (PMID 31676349)
- [the compound results in increased abundance of Manganese] which results in decreased phosphorylation of CREB1 protein (PMID 31676349)
- [the compound results in increased abundance of Manganese] which results in increased phosphorylation of CREB1 protein (PMID 30951808)
- [the compound results in increased abundance of Manganese] which results in decreased activity of CTSD protein (PMID 31690173)
- Cyclosporine inhibits the reaction [the compound affects the localization of CYCS protein] (PMID 19442826)
- 6-chloro-2,3,4,9-tetrahydro-1H-carbazole-1-carboxamide inhibits the reaction [Resveratrol inhibits the reaction [the compound promotes the reaction [PPARGC1A protein binds to DNM1L promoter]]] (PMID 34738708)
- 6-chloro-2,3,4,9-tetrahydro-1H-carbazole-1-carboxamide inhibits the reaction [Resveratrol inhibits the reaction [the compound results in increased expression of DNM1L mRNA]] (PMID 34738708)
- 6-chloro-2,3,4,9-tetrahydro-1H-carbazole-1-carboxamide inhibits the reaction [Resveratrol inhibits the reaction [the compound results in increased expression of DNM1L protein]] (PMID 34738708)
- the compound promotes the reaction [PPARGC1A protein binds to DNM1L promoter] (PMID 34738708)
- Resveratrol inhibits the reaction [the compound promotes the reaction [PPARGC1A protein binds to DNM1L promoter]] (PMID 34738708)
- Resveratrol inhibits the reaction [the compound results in increased expression of DNM1L mRNA] (PMID 34738708)
- Resveratrol inhibits the reaction [the compound results in increased expression of DNM1L protein] (PMID 34738708)
- Melatonin inhibits the reaction [the compound results in decreased expression of DRD1 protein] (PMID 24969583)
- Melatonin promotes the reaction [the compound results in decreased expression of DRD2 protein] (PMID 24969583)
- Melatonin inhibits the reaction [the compound results in decreased expression of ENO2 protein] (PMID 24969583)
- Estradiol inhibits the reaction [the compound results in decreased expression of ESR1 protein] (PMID 29183790)
- Tamoxifen inhibits the reaction [the compound results in decreased expression of ESR1 protein] (PMID 29183790)
- Melatonin inhibits the reaction [the compound results in increased expression of GFAP protein] (PMID 25288107)
- [sodium arsenite co-treated with Cadmium Chloride co-treated with lead nitrate co-treated with Mercuric Chloride co-treated with chromium trioxide co-treated with chromium trioxide co-treated with the compound co-treated with ferric chloride] results in increased expression of GOT1 protein (PMID 39414706)
- [sodium arsenite co-treated with Cadmium Chloride co-treated with lead nitrate co-treated with Mercuric Chloride co-treated with chromium trioxide co-treated with chromium trioxide co-treated with the compound co-treated with ferric chloride] results in increased expression of GPT protein (PMID 39414706)
- Melatonin affects the reaction [the compound results in decreased expression of GPX1 protein] (PMID 25288107)
- [the compound results in increased abundance of Manganese] which results in decreased activity of GSR protein (PMID 32445656)
- Melatonin affects the reaction [the compound results in decreased expression of GSR protein] (PMID 25288107)
- Melatonin inhibits the reaction [the compound results in decreased expression of GSR protein] (PMID 24969583)
- [the compound results in increased abundance of Manganese] promotes the reaction [Ethanol results in decreased expression of HAMP protein] (PMID 34590183)
- [the compound results in increased abundance of Manganese] which results in decreased expression of HAMP protein (PMID 34590183)
- [the compound results in increased abundance of Manganese] which results in decreased expression of HEXD mRNA (PMID 35690225)
- HFE gene mutant form inhibits the reaction [the compound results in decreased activity of SOD1 protein] (PMID 25874029)
- HFE gene mutant form results in decreased susceptibility to the compound (PMID 25874029)
- [[the compound results in increased abundance of Manganese] which co-treated with Ethanol] results in increased expression of HIF1A protein (PMID 34590183)
- [the compound results in increased abundance of Manganese] which results in increased expression of HIF1A protein (PMID 34590183)
- HMOX1 protein affects the susceptibility to the compound (PMID 21963524)
- HMOX1 protein inhibits the reaction [the compound results in increased abundance of Hydrogen Peroxide] (PMID 21963524)
- the compound promotes the reaction [lipopolysaccharide, Escherichia coli O111 B4 results in increased expression of HMOX1 mRNA] (PMID 21963524)
- the compound promotes the reaction [lipopolysaccharide, Escherichia coli O111 B4 results in increased expression of HMOX1 protein] (PMID 21963524)
- Melatonin inhibits the reaction [the compound results in increased expression of HMOX1 protein] (PMID 25288107)
- HTT affects the susceptibility to the compound (PMID 22363539)
- [the compound results in increased abundance of Manganese] which results in decreased expression of IDH3G mRNA (PMID 35690225)
- the compound promotes the reaction [TNF protein co-treated with and results in increased chemical synthesis of IFNG protein co-treated with and results in increased chemical synthesis of Nitric Oxide] (PMID 16168523)
- the compound promotes the reaction [TNF protein co-treated with and results in increased expression of IFNG protein co-treated with and results in increased expression of NOS2 mRNA] (PMID 16168523)
- the compound promotes the reaction [TNF protein co-treated with and results in increased expression of IFNG protein co-treated with and results in increased expression of NOS2 protein] (PMID 16168523)
- the compound promotes the reaction [[TNF protein co-treated with IFNG protein] promotes the reaction [NOS2 protein results in increased chemical synthesis of Nitric Oxide]] (PMID 16168523)
- NFKBIA protein affects the reaction [the compound promotes the reaction [TNF protein co-treated with and results in increased chemical synthesis of IFNG protein co-treated with and results in increased chemical synthesis of Nitric Oxide]] (PMID 16168523)
- NFKBIA protein affects the reaction [the compound promotes the reaction [TNF protein co-treated with and results in increased expression of IFNG protein co-treated with and results in increased expression of NOS2 mRNA]] (PMID 16168523)
- NFKBIA protein affects the reaction [the compound promotes the reaction [TNF protein co-treated with and results in increased expression of IFNG protein co-treated with and results in increased expression of NOS2 protein]] (PMID 16168523)
- IKBKB gene mutant form results in increased susceptibility to [the compound results in increased abundance of Manganese] (PMID 32692843)
- the compound results in increased expression of [IL12A protein binds to IL12B protein] (PMID 28539244)
- acetovanillone analog inhibits the reaction [the compound results in increased expression of IL18 mRNA] (PMID 28539244)
- acetovanillone analog inhibits the reaction [the compound results in increased expression of IL1B mRNA] (PMID 28539244)
- [Lipopolysaccharides co-treated with the compound] results in increased expression of IL1B protein (PMID 15601679)
- [the compound results in increased abundance of Manganese] which results in increased expression of IL1B mRNA (PMID 34018660)
- [the compound results in increased abundance of Manganese] which results in increased expression of IL1B protein (PMID 34018660)
- [the compound results in increased abundance of Manganese] which results in increased expression of IL4 mRNA (PMID 34018660)
- [the compound results in increased abundance of Manganese] which results in increased expression of IL4 protein (PMID 34018660)
- 6-hydroxy-2,5,7,8-tetramethylchroman-2-carboxylic acid inhibits the reaction [the compound promotes the reaction [Lipopolysaccharides results in increased expression of IL6 protein]] (PMID 15601679)
- Buthionine Sulfoximine inhibits the reaction [the compound promotes the reaction [Lipopolysaccharides results in increased expression of IL6 protein]] (PMID 15601679)
- Lipopolysaccharides promotes the reaction [the compound results in increased expression of IL6 protein] (PMID 15601679)
- the compound promotes the reaction [lipopolysaccharide, Escherichia coli O111 B4 results in increased expression of IL6 mRNA] (PMID 21963524)
- the compound promotes the reaction [lipopolysaccharide, Escherichia coli O111 B4 results in increased expression of IL6 protein] (PMID 21963524)
- the compound promotes the reaction [Lipopolysaccharides results in increased expression of IL6 protein] (PMID 15601679)
- [the compound results in increased abundance of Manganese] which results in increased expression of IL6 mRNA (PMID 34018660)
- [the compound results in increased abundance of Manganese] which results in increased expression of IL6 protein (PMID 34018660)
- [sodium arsenite co-treated with Cadmium Chloride co-treated with lead nitrate co-treated with Mercuric Chloride co-treated with chromium trioxide co-treated with chromium trioxide co-treated with the compound co-treated with ferric chloride] results in increased expression of IL6 protein (PMID 39414706)
- tin protoporphyrin IX inhibits the reaction [the compound promotes the reaction [lipopolysaccharide, Escherichia coli O111 B4 results in increased expression of IL6 mRNA]] (PMID 21963524)
- Tosylphenylalanyl Chloromethyl Ketone inhibits the reaction [the compound promotes the reaction [Lipopolysaccharides results in increased expression of IL6 protein]] (PMID 15601679)
- zinc protoporphyrin inhibits the reaction [the compound promotes the reaction [lipopolysaccharide, Escherichia coli O111 B4 results in increased expression of IL6 protein]] (PMID 21963524)
- the compound inhibits the reaction [TLN1 protein mutant form results in decreased activity of [ITGB3 protein binds to ITGA2B protein]] (PMID 20971947)
- the compound results in increased activity of [ITGB3 protein binds to ITGA2B protein] (PMID 20971947)
- Melatonin affects the reaction [the compound affects the expression of KEAP1 protein] (PMID 25288107)
- [the compound results in increased abundance of Manganese] which results in decreased expression of LAMP1 mRNA (PMID 31690173)
- [the compound results in increased abundance of Manganese] which results in decreased expression of LAMP1 protein (PMID 31690173)
- U 0126 inhibits the reaction [[the compound results in increased abundance of Manganese] which results in decreased expression of LAMP1 mRNA] (PMID 31690173)
- U 0126 inhibits the reaction [[the compound results in increased abundance of Manganese] which results in decreased expression of LAMP1 protein] (PMID 31690173)
- [the compound results in increased abundance of Manganese] which results in decreased expression of LAMP2 protein (PMID 31690173)
- [the compound results in increased abundance of Manganese] which results in decreased expression of LSM2 mRNA (PMID 35690225)
- [the compound results in increased abundance of Manganese] which results in decreased expression of MAP1LC3B mRNA (PMID 31690173)
- U 0126 inhibits the reaction [[the compound results in increased abundance of Manganese] which results in decreased expression of MAP1LC3B mRNA] (PMID 31690173)
- benzyloxycarbonylvalyl-alanyl-aspartyl fluoromethyl ketone inhibits the reaction [[the compound results in increased abundance of Manganese] which results in decreased phosphorylation of MAPK1 protein] (PMID 31676349)
- [the compound results in increased abundance of Manganese] which results in decreased phosphorylation of MAPK1 protein (PMID 31676349)
- [the compound results in increased abundance of Manganese] which results in increased phosphorylation of MAPK1 protein (PMID 31690173)
- U 0126 inhibits the reaction [[the compound results in increased abundance of Manganese] which results in increased phosphorylation of MAPK1 protein] (PMID 31690173)
- benzyloxycarbonylvalyl-alanyl-aspartyl fluoromethyl ketone inhibits the reaction [[the compound results in increased abundance of Manganese] which results in decreased phosphorylation of MAPK3 protein] (PMID 31676349)
- [the compound results in increased abundance of Manganese] which results in decreased phosphorylation of MAPK3 protein (PMID 31676349)
- [the compound results in increased abundance of Manganese] which results in increased phosphorylation of MAPK3 protein (PMID 31690173)
- U 0126 inhibits the reaction [[the compound results in increased abundance of Manganese] which results in increased phosphorylation of MAPK3 protein] (PMID 31690173)
- [the compound results in increased abundance of Manganese] which results in decreased expression of MDH1 mRNA (PMID 35690225)
- 6-chloro-2,3,4,9-tetrahydro-1H-carbazole-1-carboxamide inhibits the reaction [Resveratrol inhibits the reaction [the compound results in decreased expression of MFN2 protein]] (PMID 34738708)
- Resveratrol inhibits the reaction [the compound results in decreased expression of MFN2 protein] (PMID 34738708)
- [the compound results in increased abundance of Manganese] which results in decreased expression of MTCH2 mRNA (PMID 35690225)
- [the compound co-treated with lipopolysaccharide, Escherichia coli O111 B4] results in increased expression of NFE2L2 protein (PMID 21963524)
- Melatonin inhibits the reaction [the compound results in increased expression of NFE2L2 protein] (PMID 25288107)
- NFKBIA protein affects the reaction [the compound results in increased expression of NOS2 mRNA] (PMID 16168523)
- NFKBIA protein affects the reaction [the compound results in increased expression of NOS2 protein] (PMID 16168523)
- [Plant Extracts co-treated with the compound] affects the expression of NOS1 protein (PMID 26064043)
- Estradiol inhibits the reaction [the compound results in increased expression of NOS2 mRNA] (PMID 21512103)
- Estradiol inhibits the reaction [the compound results in increased expression of NOS2 protein] (PMID 21512103)
- the compound promotes the reaction [lipopolysaccharide, Escherichia coli O111 B4 results in increased expression of NOS2 protein] (PMID 21963524)
- the compound promotes the reaction [Lipopolysaccharides results in increased expression of NOS2 protein] (PMID 15601679)
- [the compound results in increased abundance of Manganese] which results in increased expression of NOS2 mRNA (PMID 34018660)
- [the compound results in increased abundance of Manganese] which results in increased expression of NOS2 protein (PMID 34018660)
- [N-(3-(aminomethyl)benzyl)acetamidine results in decreased activity of NOS2 protein] inhibits the reaction [the compound results in increased chemical synthesis of Reactive Oxygen Species] (PMID 19442826)
- NOS2 protein affects the susceptibility to the compound (PMID 22174044)
- Tosylphenylalanyl Chloromethyl Ketone inhibits the reaction [the compound promotes the reaction [Lipopolysaccharides results in increased expression of NOS2 protein]] (PMID 15601679)
- [Plant Extracts co-treated with the compound] affects the expression of NOS3 protein (PMID 26064043)
- Melatonin affects the reaction [the compound affects the expression of NQO1 protein] (PMID 25288107)
- Melatonin inhibits the reaction [the compound results in decreased expression of NQO1 protein] (PMID 24969583)
- benzyloxycarbonylvalyl-alanyl-aspartyl fluoromethyl ketone promotes the reaction [[the compound results in increased abundance of Manganese] which results in decreased expression of NTF3 protein] (PMID 31676349)
- [the compound results in increased abundance of Manganese] which results in decreased expression of NTF3 protein (PMID 31676349)
- benzyloxycarbonylvalyl-alanyl-aspartyl fluoromethyl ketone inhibits the reaction [[the compound results in increased abundance of Manganese] which results in decreased expression of NTRK3 protein] (PMID 31676349)

Compound: manganese chloride (MeSH C025340)
